RAB40A: innate immunity interactions
Curated in InnateDB. Organism: Homo sapiens.

- EGR1 interacts with RAB40A (physical association; RAB40A dna). chromatin immunoprecipitation assay, prostate cancer cell line, PMID 19032775